lonidamine
Type: synthetic organic

Targets:
mitochondrial pyruvate carrier 1 like [MPC1L] (inhibitor, inhibition; pIC50 5.3; human; PMID 35278701)
mitochondrial pyruvate carrier 2 [MPC2] (inhibitor, inhibition; pIC50 5.3; human; PMID 35278701)
mitochondrial pyruvate carrier 2 [Mpc2] (inhibitor, inhibition; pIC50 5.6; rat; PMID 26831515)